SEC61G: pathway-derived functional interactions
Reactome functional interaction network. Organism: Homo sapiens.

SEC61G acts on [catalysis, same complex, shared input] BAG6, GET4, SGTA, UBL4A.
SEC61G acts on and is acted on by [catalysis, same complex, shared input] GET3, SEC61B.
SEC61G acts on and is acted on by [catalysis, shared input] ALDH3A2, CYB5A, EMD, HMOX1, OTOF, SERP1, STX1A, STX5, UBE2J2, VAMP2, VAPA.
SEC61G is acted on by [catalysis] SEC11A, SEC11C, SPCS1, SPCS2, SPCS3.
SEC61G is functionally linked, without direction, to [same complex, shared input] CAMLG, FAU, GET1, RPL10, RPL10A, RPL11, RPL12, RPL13, RPL13A, RPL14, RPL15, RPL17, RPL18, RPL18A, RPL19, RPL21, RPL22, RPL23, RPL23A, RPL24, RPL26, RPL27, RPL27A, RPL28, RPL29, RPL3, RPL30, RPL31, RPL32, RPL34, RPL35, RPL35A, RPL36, RPL36A, RPL37, RPL37A, RPL38, RPL39, RPL4, RPL41, RPL5, RPL6, RPL7, RPL7A, RPL8, RPL9, RPLP0, RPLP1, RPLP2, RPS10, RPS11, RPS12, RPS13, RPS14, RPS15, RPS15A, RPS16, RPS17, RPS18, RPS19, RPS2, RPS20, RPS21, RPS23, RPS24, RPS25, RPS26, RPS27, RPS27A, RPS28, RPS29, RPS3, RPS3A, RPS4X, RPS4Y1, RPS5, RPS6, RPS7, RPS8, RPS9, RPSA, UBA52.
SEC61G is functionally linked, without direction, to [same complex] DDOST, RPN1, RPN2, SEC61A1, SEC61A2, SSR1, SSR2, SSR3, SSR4, TRAM1.
SEC61G is functionally linked, without direction, to [shared input] SRP14, SRP19, SRP54, SRP68, SRP72, SRP9, SRPRA, SRPRB.